(+)-Gallocatechin (cpd08909) in ModelSEED biochemistry

formula C15H14O7, charge 0, mass 306.0; SMILES Oc1cc(O)c2c(c1)O[C@H](c1cc(O)c(O)c(O)c1)[C@@H](O)C2; InChIKey XMOCLSLCDHWDHP-SWLSCSKDSA-N

Synonyms: (+)-gallocatechol; Gallocatechol; gallocatechin; gallocatechol

KEGG C12127; MetaCyc CPD-10358

Formed in:
- NADPH + H+ + Leucodelphinidin => H2O + NADP + (+)-Gallocatechin (rxn04388, EC 1.17.1.3)
Consumed in:
- 2 NADP + (+)-Gallocatechin <=> 2 NADPH + 3 H+ + Ephdine (rxn35642, EC 1.3.1.77)
- 2 NAD + (+)-Gallocatechin <=> 2 NADH + 3 H+ + Ephdine (rxn35643, EC 1.3.1.77)